Pathway figure: Signaling networks in U
Paper: Signal Transduction Cascades Regulating Fungal  Development and Virulence. Klaus B. Lengeler, et al. Microbiol Mol Biol Rev. 2000 Dec;64(4):746-785. PMC99013, F13
Text mining of the figure suggests these Homo sapiens genes: S100A6, PRF1, UBE2K, CDC34, UBE2D2

Caption: Signaling networks in U. maydis. Mating, filamentation, and virulence in the smut fungus U. maydis are regulated by a pheromone response pathway (left) and the cAMP-dependent signaling pathway acting through PKA (Ubc1, Adr1, and Uka1) (right).
